SDH2 (SGD:S000003964)
GO-CAM causal activity model. Organism: Saccharomyces cerevisiae S288C.

Annotated activities:
- SDH2 acts in tricarboxylic acid cycle [mutant phenotype: PMID 10224250]
- SDH2 acts in cellular respiration [mutant phenotype: PMID 16232921]
- SDH2 has succinate dehydrogenase (quinone) activity [direct assay: PMID 13445213]
Other statements:
- SDH2 (located in mitochondrial membrane) [direct assay: PMID 1939170]
- SDH2 (located in mitochondrion) [high throughput direct assay: PMID 16823961]
- SDH2 (part of respiratory chain complex II (succinate dehydrogenase)) [direct assay: PMID 9822678]
- succinate dehydrogenase (quinone) activity